Organism: Bacillus subtilis 168
Source: SubtiWiki

Genes in order:
1. cheR (BSU_22720): MCPs methyltransferase
2. aroF (BSU_22710): chorismate synthase
3. aroB (BSU_22700): 3-dehydroquinate synthase
4. aroH (BSU_22690): chorismate mutase (isozymes 1 and 2)

Operon: cheR to aroH operon
